Functional enrichment of the light-yellow module co-expressed with STEAP4 and EPC1 genes
Identification of STEAP4, EPC1, and CLEC1B as non-invasive candidate biomarkers for hepatocellular carcinoma using integrated bioinformatics analysis. Soheyla Khojand, et al. Biotechnol Rep (Amst). 2026 Jun;50(NA). PMC13019070, F9

Functional enrichment of the light-yellow module co-expressed with STEAP4 and EPC1 genes. The analysis reveals significant enrichment in processes such as regulation of immune response and regulation of lymphocyte and T cell migration. Key enriched pathways identified through KEGG and Reactome include the Rap1 signaling pathway, cell adhesion molecules, T cell receptor signaling pathway, and immune receptor pathways. The interaction between genes is shown using STRING-db with orange highlighted lines

Candidate Homo sapiens genes, from OCR of the figure and alias matching: IRAK3, STAT4, PTPN13, TLR10, COLEC11, ANAPC11, SPN, CD101, TARP, NFASC, APP, CD207, P2RX1, CXCL12, SON, LUM, PTPRS, ASPN, ITGAD, TIMP2, SKP2, CRTAM, LTBP1, ADAMTS2, PXDN, SELP, KLRG1, GRAP, SP100, MS4A2, FGF21, CD1C, FGFR2, LCP2, IGF1R, FLT3, FYN, MUSK, LTBP4, FMOD, DDR2, UNG, GYPC, PDGFRA, PTN, CLNK, LPAR1, LDB1
